Relations of Homo sapiens DDX25 in PhosphoSitePlus, through Pathway Commons

DDX25 has its phosphorylation controlled by PRKACA [PMID 31040297].